Reaction: phytyl phosphate + ATP = dGDP + phytyl diphosphate
Mass and charge balanced.
Compounds:
- phytyl phosphate (MNXM12689; chebi:75483), C20H39O4P, charge -2, SMILES C/C(=C\COP(=O)([O-])[O-])CCC[C@H](C)CCC[C@H](C)CCCC(C)C
- ATP (MNXM3; chebi:30616), C10H12N5O13P3, charge -4, SMILES NC1=NC=NC2=C1N=CN2[C@@H]1O[C@H](COP(=O)([O-])OP(=O)([O-])OP(=O)([O-])[O-])[C@@H](O)[C@H]1O
- dGDP (MNXM436; chebi:58595), C10H12N5O10P2, charge -3, SMILES NC1=NC2=C(N=CN2[C@H]2C[C@H](O)[C@@H](COP(=O)([O-])OP(=O)([O-])[O-])O2)C(=O)N1
- phytyl diphosphate (MNXM741281; chebi:75434), C20H39O7P2, charge -3, SMILES C/C(=C\COP(=O)([O-])OP(=O)([O-])[O-])CCC[C@H](C)CCC[C@H](C)CCCC(C)C

The same reaction in each source database:
- ModelSEED: ATP + H+ + phytolmonophosphate = dGDP + Phytyl diphosphate

Names: RXN-7763.c.chlamyexp.ATP_DGDP
EC numbers: 2.7.4.-
Source identifiers: ModelSEED rxn38974
MetaNetX MNXR182660
